Candidate Homo sapiens genes, from OCR of the figure and alias matching: MSC, NRP1, TLR4, CD4

Caption: Engineering methods of tumor-derived extracellular vesicles. A) Schematic illustration of the EVs modified with CD47 on membrane surface to achieve mononuclear phagocyte system blockade. Adapted with permission from . Copyright Year 2021, Elsevier. B) The effects of DOX@Exos-PH20-FA on TME regulation programs indicate that this leads to increased uptake of DDS by tumors and a shift in the immune microenvironment from immunosuppression to immune support for cancer treatment. Adapted with permission from . Copyright Year 2021, Elsevier. C) ICG/PTX@RGE-EV can effectively target glioma to enact the Caspase-3 pathway through chemotherapy-hyperthermia in commitment to glioma cell apoptosis, which implies cancer development is smothered. Adapted with permission from . Copyright Year 2021, Springer Nature. D) Schematic diagram of P-EVs fabrication and its targeted therapy towards angiogenesis. Adapted with permission from . Copyright Year 2021, IVYSPRING.
Paper: Tumor-derived extracellular vesicles as messengers of natural products in cancer treatment. Yuanxin Xu, et al. Theranostics. 2022;12(4):1683-1714. PMC8825588, F5
Pathway figure: Tumor-derived extracellular vesicles as messengers of natural products in cancer treatment
